Treatments for targeting coronavirus disease 2019 (COVID-19)-associated thrombosis
The Emerging Threat of (Micro)Thrombosis in COVID-19 and Its Therapeutic Implications. James D. McFadyen, et al. Circ Res. 2020 Jul 31;127(4):571-587. PMC7386875, F4

Treatments for targeting coronavirus disease 2019 (COVID-19)-associated thrombosis. Heparins, including unfractionated heparin (UFH) and low molecular weight heparin (LMWH), bind antithrombin (AT), and potentiate the inhibitory effect of AT on coagulation factors Xa and thrombin. Furthermore, UFH may have antiviral effects by having the ability to bind the receptor-binding domain of the S protein of severe acute respiratory syndrome coronavirus 2 (SARS-CoV-2) in addition to potentially acting as a decoy for naturally expressed heparan sulfate thus reducing the ability of the virus to bind to and invade cells. The putative anti-inflammatory effects of UFH is related to its ability to bind danger-associated molecular pattern (DAMPs). Inhibitors of FXII block the contact factor pathway of coagulation, initiated by NETs, and also appear to have pleiotropic anti-inflammatory effects. Antiplatelet agents, such as dipyridamole, nafamostat, and aspirin inhibit platelet activation, which can inhibit NETosis and the release of platelet-derived DAMPs such as HMGB (high mobility group box)-1. Nafamostat may inhibit the TMPRSS-2 (transmembrane protease serine 2) and therefore impede viral entry. Fibrinolytics, such as tPA (tissue-type plasminogen activator), degrade cross-linked fibrin.

Possible Homo sapiens genes, matched automatically to the figure's text: HMGB1, TMPRSS2, ACE2
